MNXR133174: reaction in the MetaNetX namespace

Reaction: 3-epi-Trihydroxyvitamin D3 + NADP(+) + H2O = 3-epi-1-beta, 25-Dihydroxyvitamin D3 + O2 + NADPH
Not balanced or not checked.
EC numbers: 1.14

The same reaction in each source database:
- SABIO-RK 7082: H+ + NADPH + O2 + 3-epi-1-beta, 25-Dihydroxyvitamin D3 = H2O + NADP+ + 3-epi-Trihydroxyvitamin D3
